RHEA:48452: a ganglioside GA2 (d18:1(4E)) + H2O = N-acetyl-beta-D-galactosamine + a beta-D-Gal-(1->4)-beta-D-Glc-(1<->1)-Cer(d18:1(4E))

Participants:
- a ganglioside GA2 (d18:1(4E)) [N-acetyl-β-D-galactosaminyl-(1→4)-β-D-galactosyl-(1→4)-β-D-glucosylceramide]: CHEBI:27731; formula C39H69N2O18R, charge 0; SMILES *C(=O)N[C@@H](CO[C@@H]1O[C@H](CO)[C@@H](O[C@@H]2O[C@H](CO)[C@H](O[C@@H]3O[C@H](CO)[C@H](O)[C@H](O)[C@H]3NC(C)=O)[C@H](O)[C@H]2O)[C@H](O)[C@H]1O)[C@H](O)/C=C/CCCCCCCCCCCCC
- H2O [water]: CHEBI:15377; formula H2O, charge 0; SMILES O
- N-acetyl-beta-D-galactosamine [N-acetyl-β-D-galactosamine]: CHEBI:28497; formula C8H15NO6, charge 0; SMILES CC(=O)N[C@@H]1[C@@H](O)[C@@H](O)[C@@H](CO)O[C@H]1O
- a beta-D-Gal-(1->4)-beta-D-Glc-(1<->1)-Cer(d18:1(4E)) [β-D-galactosyl-(1→4)-β-D-glucosyl-(1↔1)-N-acylsphingosine]: CHEBI:17950; formula C31H56NO13R, charge 0; SMILES *C(=O)N[C@@H](CO[C@@H]1O[C@H](CO)[C@@H](O[C@@H]2O[C@H](CO)[C@H](O)[C@H](O)[C@H]2O)[C@H](O)[C@H]1O)[C@H](O)/C=C/CCCCCCCCCCCCC
Reaction SMILES (left to right): *C(=O)N[C@@H](CO[C@@H]1O[C@H](CO)[C@@H](O[C@@H]2O[C@H](CO)[C@H](O[C@@H]3O[C@H](CO)[C@H](O)[C@H](O)[C@H]3NC(C)=O)[C@H](O)[C@H]2O)[C@H](O)[C@H]1O)[C@H](O)/C=C/CCCCCCCCCCCCC.[H]O[H]>>CC(=O)N[C@@H]1[C@@H](O)[C@@H](O)[C@@H](CO)O[C@H]1O.*C(=O)N[C@@H](CO[C@@H]1O[C@H](CO)[C@@H](O[C@@H]2O[C@H](CO)[C@H](O)[C@H](O)[C@H]2O)[C@H](O)[C@H]1O)[C@H](O)/C=C/CCCCCCCCCCCCC
Status: approved, chemically balanced.
Specific form of: a ganglioside GA2 + H2O = N-acetyl-beta-D-galactosamine + a beta-D-galactosyl-(1->4)-beta-D-glucosyl-(1<->1)-ceramide (RHEA:48448)
